Pathway: gluconeogenesis
Organism: Gloeobacter violaceus (strain ATCC 29082 / PCC 7421)

Class: Carbohydrate biosynthesis

Member: Glucose-6-phosphate isomerase, gene pgi (gll1692), UniProt Q7NJY9, EC 5.3.1.9
  alpha-D-glucose 6-phosphate = beta-D-fructose 6-phosphate [RHEA:11816]
  Location: Cytoplasm
  Function: Catalyzes the reversible isomerization of glucose-6-phosphate to fructose-6-phosphate.
  Evidence for the pathway: by sequence model
Member: Triosephosphate isomerase, gene tpiA (gll1040), UniProt Q7NLT1, EC 5.3.1.1
  D-glyceraldehyde 3-phosphate = dihydroxyacetone phosphate [RHEA:18585]
  Location: Cytoplasm
  Evidence for the pathway: by sequence model
